EC 3.5.4.25: GTP cyclohydrolase II (BRENDA) (part 2 of 2)
Reaction: GTP + 3 H2O = formate + 2,5-diamino-6-hydroxy-4-(5-phospho-D-ribosylamino)pyrimidine + diphosphate

Protein in Nicotiana benthamiana: NbRibA (D6RUS9) (guanosine triphosphate cyclohydrolase II/3,4-dihydroxy-2-butanone-4-phosphate synthase; gene NbRibA encoding the bifunctional guanosine triphosphate cyclohydrolase II/3,4-dihydroxy-2-butanone-4-phosphate synthase) [Asai 2010]
Function in Nicotiana benthamiana: malfunction (NbRibA-silenced plants show slightly dwarf phenotypes, levels of endogenous riboflavin and its derivatives FMN and FAD are decreased in NbRibA-silenced Nicotiana benthamiana plants. Silencing of NbRibA compromises not only hypersensitive response cell death, but also the NO and reactive oxygen species production induced by INF1 elicitin and a constitutively active form of NbMEK2, and also induces high susceptibility to oomycete Phytophthora infestans and ascomycete Colletotrichum orbiculare. Compromised radical production and hypersensitive response cell death induced by INF1 in NbRibA-silenced leaves are rescued by adding riboflavin, FMN or FAD) [Asai 2010]; metabolism (the bifunctional enzyme, guanosine triphosphate cyclohydrolase II/3,4-dihydroxy-2-butanone-4-phosphate synthase, participates in the biosynthesis of flavin) [Asai 2010]
Source tissue in Nicotiana benthamiana: leaf [Asai 2010]
Variants in Nicotiana benthamiana: C396S (site-directed mutagenesis,) [Asai 2010]; E154D (site-directed mutagenesis,) [Asai 2010]; generation of NbRibA-silenced plants via inoculation with Agrobacterium tumefaciens containing inf1, NbMEK2DD or Bax, or GUS as a control. Silencing NbRibA does not affect the activation of SIPK and defense-related genes, except for NbGST, effects of silencing NbRibA on disease resistance, phenotype [Asai 2010]
Names used in Nicotiana benthamiana: GTPCH II [Asai 2010]; guanosine triphosphate cyclohydrolase II [Asai 2010]; guanosine triphosphate cyclohydrolase II/3,4-dihydroxy-2-butanone-4-phosphate synthase [Asai 2010]; NbRibA [Asai 2010]

Protein in Meyerozyma guilliermondii: studied in [Blau 1985]
Natural substrates and products in Meyerozyma guilliermondii: GTP + H2O -> formate + 2,5-diamino-6-hydroxy-4-(5-phosphoribosylamino)-pyrimidine + diphosphate [Blau 1985]
Metals and ions in Meyerozyma guilliermondii: Mg2+ (Mg2+ dependent) [Blau 1985]
Inhibitors (-) in Meyerozyma guilliermondii: Cu2+ [Blau 1985]; diphosphate [Blau 1985]; phosphate [Blau 1985]; Zn2+ [Blau 1985]
KM in Meyerozyma guilliermondii: 0.22 mM for GTP [Blau 1985]
Molecular weight in Meyerozyma guilliermondii: 170000 Da (gel filtration) [Blau 1985]
pH optimum in Meyerozyma guilliermondii: 8.2 [Blau 1985]

Protein in Helicobacter pylori: studied in [Bereswill 1998]; ribA (O08315) [Yadav 2015]
Natural substrates and products in Helicobacter pylori: GTP + H2O -> formate + 2,5-diamino-6-hydroxy-4-(5-phosphoribosylamino)-pyrimidine + diphosphate [Bereswill 1998]; GTP + 3 H2O -> formate + 2,5-diamino-6-hydroxy-4-(5-phospho-D-ribosylamino)pyrimidine + diphosphate [Yadav 2015]
Function in Helicobacter pylori: metabolism (the enzyme is essential for pathogens. The enzyme can regulate its catalytic activity depending on the redox environment) [Yadav 2015]
Crystal structure in Helicobacter pylori: the enzyme is crystallized in oxidized form, the expulsion of Zn(2+) upon oxidation of catalytic cysteines reveales its ability to act in response to the redox environment. The crystal structure of Helicobacter pylori, unlike other GCHII structures, reveales that cysteines at the active site exist in oxidized state forming two disulfide bonds [Yadav 2015]
Cloning in Helicobacter pylori: expression in Escherichia coli [Bereswill 1998]
Names used in Helicobacter pylori: GCHII [Yadav 2015]

Protein in Eremothecium ashbyi: RIB1 (A6MYZ0) [Sengupta 2010]
Substrates and products in Eremothecium ashbyi: GTP + H2O -> formate + 2,5-diamino-6-hydroxy-4-(5-phosphoribosylamino)pyrimidine + diphosphate [Sengupta 2010]
Function in Eremothecium ashbyi: metabolism (GCH II catalyzes the first committed step in the riboflavin biosynthetic pathway) [Sengupta 2010]
Source tissue in Eremothecium ashbyi: culture condition:maltose-grown cell [Sengupta 2010]
Molecular weight in Eremothecium ashbyi: 34800 Da (calculated from amino acid sequence) [Sengupta 2010]
pI in Eremothecium ashbyi: 5.8 (calculated from amino acid sequence) [Sengupta 2010]
Names used in Eremothecium ashbyi: GCH II [Sengupta 2010]

Protein in Nakaseomyces glabratus: RIB1 (Q6FUD7) [Nasuno 2022]
Natural substrates and products in Nakaseomyces glabratus: GTP + 4 H2O -> formate + 2,5-diamino-6-hydroxy-4-(5-phospho-D-ribosylamino)pyrimidine + 2 phosphate [Nasuno 2022]
Function in Nakaseomyces glabratus: drug target (Candida glabrata is an opportunistic pathogen causing candidiasis especially in patients with immunocompromised state. The GCH2-dependent nitrosative stress detoxifying mechanism is a promising target for the development of novel antifungals) [Nasuno 2022]; physiological function (the enzyme confers nitrosative stress resistance on yeast cells. The proliferation of Candida glabrata in cultures of macrophage-like cells required the GCH2-dependent nitrosative stress detoxifying mechanism) [Nasuno 2022]
Names used in Nakaseomyces glabratus: gch2 [Nasuno 2022]; RIB1 [Nasuno 2022]

Protein in Saccharomyces cerevisiae: RIB1 (P38066) [Anam 2020]
Natural substrates and products in Saccharomyces cerevisiae: GTP + 4 H2O -> formate + 2,5-diamino-6-hydroxy-4-(5-phospho-D-ribosylamino)pyrimidine + 2 phosphate [Anam 2020]
Function in Saccharomyces cerevisiae: metabolism (the enzyme catalyzes the first step in riboflavin biosynthesis) [Anam 2020]; physiological function (GTPCH2 enzymatic activity of Rib1 is essential for RIB1-dependent nitrosative stress tolerance) [Anam 2020]
Names used in Saccharomyces cerevisiae: GTPCH2 [Anam 2020]; RIB1 [Anam 2020]

Protein in Arabidopsis thaliana: studied in [Herz 2000]
Natural substrates and products in Arabidopsis thaliana: GTP + H2O -> formate + 2,5-diamino-6-hydroxy-4-(5-phosphoribosylamino)-pyrimidine + diphosphate [Herz 2000]
Specific activity in Arabidopsis thaliana: 53 µmol/min/mg (fusion protein without a signal sequence) [Herz 2000]; 165 µmol/min/mg (fusion protein with a signal sequence) [Herz 2000]
Cloning in Arabidopsis thaliana: expression in Escherichia coli [Herz 2000]

Protein in Danio rerio: gch2 (Q6IQV5) [Lister 2019]
Function in Danio rerio: malfunction (pigmentation defect due to mutation of gch2) [Lister 2019]; metabolism (critical protein in the pteridine biosynthetic pathway) [Lister 2019]
Names used in Danio rerio: gch2 [Lister 2019]; GTP cyclohydrolase 2 [Lister 2019]

Protein in Burkholderia glumae: NFI99_03255 (Q8RS38) [Joo 2015]
Function in Burkholderia glumae: metabolism (the enzyme is involved in riboflavin biosynthesis and in biosynthesis of toxoflavin (a phytotoxin that contributes the virulence of this phytopathogen)) [Joo 2015]
Names used in Burkholderia glumae: ToxB [Joo 2015]

Protein in Eremothecium ashbyi NRRL Y-1363: RIB1 (A6MYZ0) [Sengupta 2010]
Substrates and products in Eremothecium ashbyi NRRL Y-1363: GTP + H2O -> formate + 2,5-diamino-6-hydroxy-4-(5-phosphoribosylamino)pyrimidine + diphosphate [Sengupta 2010]

Protein in Mycobacterium tuberculosis H37Rv: ribBA (P9WHF1) [Singh 2013]
Natural substrates and products in Mycobacterium tuberculosis H37Rv: GTP + H2O -> formate + 2,5-diamino-6-hydroxy-4-(5-phospho-D-ribosylamino)pyrimidine + diphosphate [Singh 2013]

Protein in Helicobacter pylori ATCC 700392: ribA (O08315) [Yadav 2015]
Natural substrates and products in Helicobacter pylori ATCC 700392: GTP + 3 H2O -> formate + 2,5-diamino-6-hydroxy-4-(5-phospho-D-ribosylamino)pyrimidine + diphosphate [Yadav 2015]

Protein in Nakaseomyces glabratus KUE100-1: RIB1 (Q6FUD7) [Nasuno 2022]
Natural substrates and products in Nakaseomyces glabratus KUE100-1: GTP + 4 H2O -> formate + 2,5-diamino-6-hydroxy-4-(5-phospho-D-ribosylamino)pyrimidine + 2 phosphate [Nasuno 2022]

Protein in Saccharomyces cerevisiae ATCC 204508: RIB1 (P38066) [Anam 2020]
Natural substrates and products in Saccharomyces cerevisiae ATCC 204508: GTP + 4 H2O -> formate + 2,5-diamino-6-hydroxy-4-(5-phospho-D-ribosylamino)pyrimidine + 2 phosphate [Anam 2020]

Protein in Burkholderia glumae BGR1: NFI99_03255 (Q8RS38) [Joo 2015]

References:
[Blau 1985] Blau, N.; Niederwieser, A. GTP-cyclohydrolases: a review (1985), J. Clin. Chem. Clin. Biochem., 23, 169-176.
[Herz 2000] Herz, S.; Eberhardt, S.; Bacher, A. Biosynthesis of riboflavin in plants. The rib A gene of Arabidopsis thaliana specifies a bifunctional GTP cyclohydrolase II/3,4-dihydroxy-2-butanone 4-phosphate synthase (2000), Phytochemistry, 53, 723-731.
[Bereswill 1998] Bereswill, S.; Fassbinder, F.; V๖lzing, C.; Covacci, A.; Haas, R.; Kist, M. Hemolytic properties and riboflavin synthesis of Helicobacter pylori: cloning and functional characterization of the ribA gene encoding GTP-cyclohydrolase II that confers hemolytic activity to Escherichia coli (1998), Med. Microbiol. Immunol., 186, 177-187.
[Sengupta 2010] Sengupta, S.; Chandra, T. Molecular and structural characterization of GTP-cyclohydrolase II in Eremothecium ashbyi NRRL Y-1363: cDNA cloning, comparative sequence analysis and molecular modeling (2010), Fungal Biol., 114, 731-738.
[Asai 2010] Asai, S.; Mase, K.; Yoshioka, H. A key enzyme for flavin synthesis is required for nitric oxide and reactive oxygen species production in disease resistance (2010), Plant J., 62, 911-924.
[Singh 2013] Singh, M.; Kumar, P.; Yadav, S.; Gautam, R.; Sharma, N.; Karthikeyan, S. The crystal structure reveals the molecular mechanism of bifunctional 3,4-dihydroxy-2-butanone 4-phosphate synthase/GTP cyclohydrolase II (Rv1415) from Mycobacterium tuberculosis (2013), Acta Crystallogr. Sect. D, 69, 1633-1644.
[Joo 2015] Joo, M.; Yoo, H.; Kim, H.; Kwon, H. ToxB encodes a canonical GTP cyclohydrolase II in toxoflavin biosynthesis and ribA expression restored toxoflavin production in a DELTAtoxB mutant (2015), J. Korean Soc. Appl. Biol. Chem., 58, 877-885 .
[Yadav 2015] Yadav, S.; Karthikeyan, S. Structural and biochemical characterization of GTP cyclohydrolase II from Helicobacter pylori reveals its redox dependent catalytic activity (2015), J. Struct. Biol., 192, 100-115 .
[Lister 2019] Lister, J. Larval but not adult xanthophore pigmentation in zebrafish requires GTP cyclohydrolase 2 (gch2) function (2019), Pigment Cell Melanoma Res., 32, 724-727 .
[Nasuno 2022] Nasuno, R.; Suzuki, S.; Oiki, S.; Hagiwara, D.; Takagi, H. Identification and functional analysis of GTP cyclohydrolase II in Candida glabrata in response to nitrosative stress (2022), Front. Microbiol., 13, 825121.
[Anam 2020] Anam, K.; Nasuno, R.; Takagi, H. A novel mechanism for nitrosative stress tolerance dependent on GTP cyclohydrolase II activity involved in riboflavin synthesis of yeast (2020), Sci. Rep., 10, 6015.